MNXR192016: phospholipase D

Reaction: 1,2-Diacyl-sn-glycerol 3-phosphate + choline = phosphatidylcholine(1+) + H2O
Mass and charge balanced.
Compounds:
- 1,2-Diacyl-sn-glycerol 3-phosphate (MNXM1107827; sabiorkM:3006), C5H7O8P*2, charge 0, SMILES [*]C(=O)OCC(COP(=O)(O)O)OC([*])=O
- choline (MNXM90; chebi:15354), C5H14NO, charge 1, SMILES C[N+](C)(C)CCO
- phosphatidylcholine(1+) (MNXM726687; chebi:49183), C10H19NO8P*2, charge 1, SMILES [*]C(=O)OCC(COP(=O)(O)OCC[N+](C)(C)C)OC([*])=O
- H2O (WATER; mnx:WATER), H2O, charge 0, SMILES [H]O[H]
EC numbers: 3.1.4.4 (phospholipase D)

The same reaction in each source database:
- SABIO-RK 1525: H2O + Phosphatidylcholine = Choline + 1,2-Diacyl-sn-glycerol 3-phosphate
